Organism: Homo sapiens
Source: PhosphoSitePlus regulatory sites

Modified sites with a known effect (1):
- Y667 phosphorylation: ESQEELHyATLNFPG | function: molecular association, regulation | protein binding: SHP-2 (induced); SHP-1 (induced) | PMID 11733002; 12163025

Protein: SIGLEC10 (sialic acid binding Ig like lectin 10)
Protein type: Cell adhesion; Membrane protein, integral
UniProt: Q96LC7
